# cyclin dependent kinase 8
Class: enzyme
Family: CDK8 subfamily
Genes: human CDK8; mouse Cdk8

Ligands:
1. Approved drug: ponatinib (inhibitor, inhibition; pKd 8.2; human; PMID 26502155)
2. Approved drug: sorafenib (inhibitor, inhibition; pKd 7.0; human; PMID 26502155)
3. CCT251545 (inhibitor, inhibition, selective; pKd 8.4; human; PMID 26502155)
4. CDK12 inhibitor 2 (inhibitor, inhibition; pIC50 5.0; human; PMID 30067358)
5. DS96432529 (inhibitor, inhibition; pIC50 7.5; human; PMID 34742889)
6. JH-VIII-49 (inhibitor, inhibition; pIC50 7.8; human; PMID 29937979)
7. JH-XI-10-02 (inhibitor, inhibition; pIC50 6.8; human; PMID 29937979)
8. compound 1 [PMID: 24793884] (inhibitor, inhibition; human; PMID 24793884)
9. compound 20 [Bergeron et al., 2016] (inhibitor, inhibition, selective; pIC50 7.8; human; PMID 27326333)
10. compound 51 [Mallinger et al., 2016] (inhibitor, inhibition, selective; pIC50 8.3; human; PMID 27326329)
11. cortistatin A (inhibitor, inhibition; pKd 7.8; human; PMID 19844931)
12. linifanib (inhibitor, inhibition; pKd 8.2; human; PMID 26502155)
13. romaciclib (inhibitor, inhibition; pKd 8.5; human; PMID 28422713)
14. romaciclib (inhibitor, inhibition; pIC50 8.4; human; PMID 28422713)
15. voruciclib (inhibitor, inhibition, non-selective; pIC50 7.9; human; PMID 26606677)